Cadmium Chloride (part 11 of 32)
Mus musculus, Comparative Toxicogenomics Database, MeSH D019256

- [Cadmium Chloride results in increased abundance of Cadmium] which results in increased expression of GRK4 mRNA (PMID 37236586)
- [Cadmium Chloride results in increased abundance of Cadmium] which results in increased expression of GRK6 mRNA (PMID 28111341)
- [Cadmium Chloride results in increased abundance of Cadmium] which results in increased expression of GRPEL2 mRNA (PMID 37236586)
- [Cadmium Chloride results in increased abundance of Cadmium] which results in increased expression of GRSF1 mRNA (PMID 28111341)
- [Cadmium Chloride results in increased abundance of Cadmium] which results in increased expression of GSAP mRNA (PMID 37236586)
- 4-phenylbutyric acid inhibits the reaction [Cadmium Chloride results in increased expression of GSDMD mRNA] (PMID 30796460)
- [Cadmium Chloride results in increased abundance of Cadmium] which results in increased expression of GSDMD mRNA (PMID 35870590)
- [Cadmium Chloride results in increased abundance of Cadmium] which results in increased expression of GSDMD protein (PMID 35870590)
- mitoquinone inhibits the reaction [Cadmium Chloride results in increased expression of GSDMD mRNA] (PMID 39587603)
- mitoquinone inhibits the reaction [Cadmium Chloride results in increased expression of GSDMD protein] (PMID 39587603)
- RU.521 inhibits the reaction [Cadmium Chloride results in increased cleavage of GSDMD protein] (PMID 39587603)
- RU.521 inhibits the reaction [Cadmium Chloride results in increased expression of GSDMD mRNA] (PMID 39587603)
- [Cadmium Chloride results in increased abundance of Cadmium] which results in increased expression of and results in increased cleavage of GSDME protein (PMID 35870590)
- [Cadmium Chloride results in increased abundance of Cadmium] which results in increased expression of GSDME mRNA (PMID 35870590)
- [Cadmium Chloride results in increased abundance of Cadmium] which results in increased expression of GSE1 mRNA (PMID 28111341, 37236586)
- [Cadmium Chloride results in increased abundance of Cadmium] which results in decreased expression of GSK3A mRNA (PMID 37236586)
- GSK3B mutant form inhibits the reaction [Cadmium Chloride results in increased expression of and results in increased phosphorylation of MAPT protein] (PMID 26026611)
- [Cadmium Chloride results in increased abundance of Cadmium] which results in decreased expression of GSN mRNA (PMID 37236586)
- [Cadmium Chloride results in increased abundance of Cadmium] which affects the expression of GSPT1 mRNA (PMID 28111341)
- arjunolic acid inhibits the reaction [Cadmium Chloride results in decreased activity of GSR protein] (PMID 21420465)
- Ascorbic Acid inhibits the reaction [Cadmium Chloride results in decreased activity of GSR protein] (PMID 18548748)
- Plant Preparations inhibits the reaction [Cadmium Chloride results in decreased activity of GSR protein] (PMID 17262218)
- Taurine inhibits the reaction [Cadmium Chloride results in decreased activity of GSR protein] (PMID 18548748, 18561905)
- [Cadmium Chloride results in increased abundance of Cadmium] which results in increased expression of GSSOS2 mRNA (PMID 37236586)
- [MT1 gene mutant form co-treated with MT2 gene mutant form] promotes the reaction [Cadmium Chloride results in increased expression of GSTA2 mRNA] (PMID 22914987)
- [Cadmium Chloride results in increased abundance of Cadmium] which results in increased expression of GSTA4 mRNA (PMID 37236586)
- [Cadmium Chloride results in increased abundance of Cadmium] which results in decreased expression of GSTK1 mRNA (PMID 37236586)
- [Cadmium Chloride results in increased abundance of Cadmium] which results in decreased expression of GSTM1 mRNA (PMID 37236586)
- [Cadmium Chloride results in increased abundance of Cadmium] which results in increased expression of GSTM1 mRNA (PMID 33387572, 36114956)
- NFE2L2 promotes the reaction [Cadmium Chloride results in increased expression of GSTM1 mRNA] (PMID 39938575)
- [Cadmium Chloride results in increased abundance of Cadmium] which results in decreased expression of GSTM2 mRNA (PMID 37236586)
- [Methylnitronitrosoguanidine co-treated with Cadmium Chloride] results in decreased expression of GSTM2 mRNA (PMID 19840844)
- [Cadmium Chloride results in increased abundance of Cadmium] which results in increased expression of GSTM4 mRNA (PMID 37236586)
- [Cadmium Chloride results in increased abundance of Cadmium] which results in decreased expression of GSTM7 mRNA (PMID 37236586)
- [Methylnitronitrosoguanidine co-treated with Cadmium Chloride] results in increased expression of GSTO1 mRNA (PMID 19840844)
- [Cadmium Chloride results in increased abundance of Cadmium] which results in increased expression of GSTP1 mRNA (PMID 37236586)
- [Methylnitronitrosoguanidine co-treated with Cadmium Chloride] results in increased expression of GSTP1 mRNA (PMID 19840844)
- [Cadmium Chloride results in increased abundance of Cadmium] which results in increased expression of GSTT1 mRNA (PMID 37236586)
- [Cadmium Chloride results in increased abundance of Cadmium] which results in increased expression of GSTT2 mRNA (PMID 37236586)
- [Tetradecanoylphorbol Acetate co-treated with [Cadmium Chloride results in increased abundance of Cadmium]] affects the expression of GSTT3 mRNA (PMID 31904401)
- [Cadmium Chloride results in increased abundance of Cadmium] which results in increased expression of GSTZ1 mRNA (PMID 37236586)
- [Cadmium Chloride results in increased abundance of Cadmium] which results in increased expression of GTF2A2 mRNA (PMID 37236586)
- [Cadmium Chloride results in increased abundance of Cadmium] which results in decreased expression of GTF2E1 mRNA (PMID 37236586)
- [Cadmium Chloride results in increased abundance of Cadmium] which results in increased expression of GTF2H3 mRNA (PMID 37236586)
- [Cadmium Chloride results in increased abundance of Cadmium] which results in increased expression of GTF2I mRNA (PMID 37236586)
- [Cadmium Chloride results in increased abundance of Cadmium] which results in decreased expression of GTF2IRD1 mRNA (PMID 37236586, 37325564)
- [Cadmium Chloride results in increased abundance of Cadmium] which results in increased expression of GTF3A mRNA (PMID 37236586)
- [Cadmium Chloride results in increased abundance of Cadmium] which results in decreased expression of GTPBP4 mRNA (PMID 37236586)
- [Cadmium Chloride results in increased abundance of Cadmium] which results in decreased expression of GTPBP6 mRNA (PMID 37325564)
- [Cadmium Chloride results in increased abundance of Cadmium] which results in increased expression of GTPBP8 mRNA (PMID 37236586)
- [Cadmium Chloride results in increased abundance of Cadmium] which results in decreased expression of GUF1 mRNA (PMID 28111341)
- [Cadmium Chloride results in increased abundance of Cadmium] which results in decreased expression of GUSB mRNA (PMID 37236586)
- [Cadmium Chloride results in increased abundance of Cadmium] which results in decreased expression of GYKL1 mRNA (PMID 28111341)
- [Cadmium Chloride results in increased abundance of Cadmium] which results in increased expression of GYS2 mRNA (PMID 37236586)
- [Cadmium Chloride results in increased abundance of Cadmium] which results in decreased expression of H1F2 mRNA (PMID 37236586)
- [Cadmium Chloride results in increased abundance of Cadmium] which results in decreased expression of H1F4 mRNA (PMID 37236586)
- [Cadmium Chloride results in increased abundance of Cadmium] which results in increased expression of H2AC18 mRNA (PMID 28111341)
- [Cadmium Chloride results in increased abundance of Cadmium] which results in decreased expression of H2AC7 mRNA (PMID 37236586)
- [Cadmium Chloride results in increased abundance of Cadmium] which results in increased expression of H2AC8 mRNA (PMID 37236586)
- [Cadmium Chloride results in increased abundance of Cadmium] which results in increased expression of H2AX protein (PMID 35870590)
- [Cadmium Chloride results in increased abundance of Cadmium] which results in increased expression of H2AZ1 mRNA (PMID 37236586)
- [Cadmium Chloride results in increased abundance of Cadmium] which results in decreased expression of H2BC4 mRNA (PMID 37236586)
- [Cadmium Chloride results in increased abundance of Cadmium] which results in decreased expression of H2-K1 mRNA (PMID 37236586)
- [Tetradecanoylphorbol Acetate co-treated with [Cadmium Chloride results in increased abundance of Cadmium]] affects the expression of H2-K1 mRNA (PMID 31904401)
- [Cadmium Chloride results in increased abundance of Cadmium] which results in increased expression of H2-Q10 mRNA (PMID 37236586)
- [Cadmium Chloride results in increased abundance of Cadmium] which results in increased expression of H2-Q7 mRNA (PMID 37236586)
- [Cadmium Chloride results in increased abundance of Cadmium] which results in increased expression of H2-T23 mRNA (PMID 37236586)
- [Cadmium Chloride results in increased abundance of Cadmium] which results in decreased expression of H2-T24 mRNA (PMID 37325564)
- [Cadmium Chloride results in increased abundance of Cadmium] which results in decreased expression of H3F3B mRNA (PMID 37236586)
- [Cadmium Chloride results in increased abundance of Cadmium] which results in increased expression of H3F3B mRNA (PMID 37325564)
- [Cadmium Chloride results in increased abundance of Cadmium] which results in decreased expression of H4C1 mRNA (PMID 37236586)
- [Cadmium Chloride results in increased abundance of Cadmium] which results in decreased expression of H4C16 mRNA (PMID 37236586)
- [Cadmium Chloride results in increased abundance of Cadmium] which results in decreased expression of H4C4 mRNA (PMID 37236586)
- [Cadmium Chloride results in increased abundance of Cadmium] which results in decreased expression of H4C8 mRNA (PMID 37236586)
- [Cadmium Chloride results in increased abundance of Cadmium] which affects the expression of H4C9 mRNA (PMID 37236586)
- [Cadmium Chloride results in increased abundance of Cadmium] which results in increased expression of HAAO mRNA (PMID 37236586)
- [Cadmium Chloride results in increased abundance of Cadmium] which results in increased expression of HABP4 mRNA (PMID 37236586)
- [Cadmium Chloride results in increased abundance of Cadmium] which results in decreased expression of HACD2 mRNA (PMID 37236586)
- [Cadmium Chloride results in increased abundance of Cadmium] which results in increased expression of HACD2 mRNA (PMID 38382403)
- [Cadmium Chloride results in increased abundance of Cadmium] which results in increased expression of HACD3 mRNA (PMID 28111341)
- [Cadmium Chloride results in increased abundance of Cadmium] which results in increased expression of HACD4 mRNA (PMID 37236586, 38382403)
- [Cadmium Chloride results in increased abundance of Cadmium] which results in decreased expression of HACL1 mRNA (PMID 37236586)
- [Cadmium Chloride results in increased abundance of Cadmium] which results in increased expression of HADH mRNA (PMID 38382403)
- [Cadmium Chloride results in increased abundance of Cadmium] which results in increased oxidation of HADH protein (PMID 30529385)
- [Cadmium Chloride results in increased abundance of Cadmium] which results in increased expression of HADHA mRNA (PMID 37236586)
- [Cadmium Chloride results in increased abundance of Cadmium] which results in increased expression of HADHB mRNA (PMID 37325564, 38382403)
- [Cadmium Chloride results in increased abundance of Cadmium] which results in decreased expression of HAMP mRNA (PMID 32645461, 37236586)
- [Cadmium Chloride results in increased abundance of Cadmium] which results in increased expression of HAND2 mRNA (PMID 37236586)
- [Cadmium Chloride results in increased abundance of Cadmium] which results in decreased expression of HARS1 mRNA (PMID 37236586)
- [Cadmium Chloride results in increased abundance of Cadmium] which results in increased expression of HARS2 mRNA (PMID 37236586)
- [Cadmium Chloride results in increased abundance of Cadmium] which results in increased expression of HAT1 mRNA (PMID 37236586)
- [Cadmium Chloride results in increased abundance of Cadmium] which results in decreased expression of HAUS2 mRNA (PMID 37236586)
- [Cadmium Chloride results in increased abundance of Cadmium] which results in increased expression of HAUS2 mRNA (PMID 28111341)
- [Cadmium Chloride results in increased abundance of Cadmium] which results in decreased expression of HBA-A1 mRNA (PMID 37236586, 37325564)
- [Cadmium Chloride results in increased abundance of Cadmium] which results in decreased expression of HBA-A2 mRNA (PMID 37325564)
- [Cadmium Chloride results in increased abundance of Cadmium] which results in decreased expression of HBB-BS mRNA (PMID 37236586)
- [Cadmium Chloride results in increased abundance of Cadmium] which results in decreased expression of HBB-BT mRNA (PMID 37325564)
- [Cadmium Chloride results in increased abundance of Cadmium] which results in decreased expression of HBP1 mRNA (PMID 28111341)
- [Cadmium Chloride results in increased abundance of Cadmium] which results in increased expression of HBS1L mRNA (PMID 28111341)
- [Cadmium Chloride results in increased abundance of Cadmium] which results in increased expression of HCFC1R1 mRNA (PMID 37236586)
- [Cadmium Chloride results in increased abundance of Cadmium] which results in decreased expression of HDAC2 mRNA (PMID 37236586)
- [Cadmium Chloride results in increased abundance of Cadmium] which results in increased expression of HDAC3 mRNA (PMID 33259630, 37236586)
- [Cadmium Chloride results in increased abundance of Cadmium] which results in decreased expression of HDAC5 mRNA (PMID 37236586)
- [Cadmium Chloride results in increased abundance of Cadmium] which results in increased expression of HDAC5 mRNA (PMID 28111341)
- [Cadmium Chloride results in increased abundance of Cadmium] which results in decreased expression of HDAC7 mRNA (PMID 37325564)
- [Cadmium Chloride results in increased abundance of Cadmium] which results in increased expression of HDAC7 mRNA (PMID 37236586)
- [Tetradecanoylphorbol Acetate co-treated with [Cadmium Chloride results in increased abundance of Cadmium]] affects the expression of HDAC9 mRNA (PMID 31904401)
- [Cadmium Chloride results in increased abundance of Cadmium] which results in increased expression of HDGF mRNA (PMID 37236586)
- [Cadmium Chloride results in increased abundance of Cadmium] which results in increased expression of HDHD3 mRNA (PMID 37236586)
- [Cadmium Chloride results in increased abundance of Cadmium] which results in decreased expression of HEATR3 mRNA (PMID 37236586)
- [Tetradecanoylphorbol Acetate co-treated with [Cadmium Chloride results in increased abundance of Cadmium]] affects the expression of HEBP2 mRNA (PMID 31904401)
- [Cadmium Chloride results in increased abundance of Cadmium] which results in decreased expression of HECA mRNA (PMID 37236586)
- [Cadmium Chloride results in increased abundance of Cadmium] which results in decreased expression of HECTD2 mRNA (PMID 37236586)
- [Cadmium Chloride results in increased abundance of Cadmium] which results in decreased expression of HEPH mRNA (PMID 32645461)
- [Cadmium Chloride results in increased abundance of Cadmium] which results in decreased expression of HERC1 mRNA (PMID 37236586)
- [Cadmium Chloride results in increased abundance of Cadmium] which results in decreased expression of HERC2 mRNA (PMID 37325564)
- [Cadmium Chloride results in increased abundance of Cadmium] which results in increased expression of HERC2 mRNA (PMID 37236586)
- [Cadmium Chloride results in increased abundance of Cadmium] which results in increased expression of HERC6 mRNA (PMID 37236586)
- [Cadmium Chloride results in increased abundance of Cadmium] which results in decreased expression of HERPUD2 mRNA (PMID 37236586)
- [Cadmium Chloride results in increased abundance of Cadmium] which results in decreased expression of HES6 mRNA (PMID 37325564)
- [Cadmium Chloride results in increased abundance of Cadmium] which results in increased expression of HES6 mRNA (PMID 37236586)
- [Cadmium Chloride results in increased abundance of Cadmium] which results in decreased expression of HEXB mRNA (PMID 28111341, 37236586)
- [Cadmium Chloride results in increased abundance of Cadmium] which results in increased expression of HEXB mRNA (PMID 37325564)
- [Cadmium Chloride results in increased abundance of Cadmium] which results in increased expression of HEXD mRNA (PMID 37236586)
- [Cadmium Chloride results in increased abundance of Cadmium] which results in decreased expression of HEXIM1 mRNA (PMID 37236586)
- [Cadmium Chloride results in increased abundance of Cadmium] which results in increased expression of HGF mRNA (PMID 37236586)
- [Cadmium Chloride results in increased abundance of Cadmium] which results in increased expression of HGFAC mRNA (PMID 37236586, 37325564)
- [Cadmium Chloride results in increased abundance of Cadmium] which results in increased expression of HHEX mRNA (PMID 29939372)
- [Cadmium Chloride results in increased abundance of Cadmium] which results in increased oxidation of HIBADH protein (PMID 30529385)
- [Cadmium Chloride results in increased abundance of Cadmium] which results in increased expression of HIC1 mRNA (PMID 37236586)
- [Cadmium Chloride results in increased abundance of Cadmium] which results in increased expression of HIF1A mRNA (PMID 32917723, 37325564)
- [Cadmium Chloride results in increased abundance of Cadmium] which results in increased expression of HIF1A protein (PMID 32917723)
- [Cadmium Chloride results in increased abundance of Cadmium] which results in increased expression of HIKESHI mRNA (PMID 37236586)
- [Cadmium Chloride results in increased abundance of Cadmium] which results in increased expression of HINT2 mRNA (PMID 37236586)
- [Cadmium Chloride results in increased abundance of Cadmium] which results in increased oxidation of HINT2 protein (PMID 30529385)
- [Cadmium Chloride results in increased abundance of Cadmium] which results in decreased expression of HIP1 mRNA (PMID 37325564)
- [Cadmium Chloride results in increased abundance of Cadmium] which results in decreased expression of HIP1R mRNA (PMID 37236586)
- [Cadmium Chloride results in increased abundance of Cadmium] which affects the expression of HIPK3 mRNA (PMID 28111341)
- [Cadmium Chloride results in increased abundance of Cadmium] which results in decreased expression of HIPK3 mRNA (PMID 37236586)
- [Cadmium Chloride results in increased abundance of Cadmium] which results in increased expression of HIRIP3 mRNA (PMID 37236586)
- [Cadmium Chloride results in increased abundance of Cadmium] which results in increased expression of HIVEP3 mRNA (PMID 37236586)
- [Cadmium Chloride results in increased abundance of Cadmium] which results in decreased expression of HJURP mRNA (PMID 37325564)
- [Cadmium Chloride results in increased abundance of Cadmium] which results in increased expression of HJURP mRNA (PMID 37236586)
- MT3 affects the reaction [Cadmium Chloride affects the expression of HJURP mRNA] (PMID 20371981)
- [Cadmium Chloride results in increased abundance of Cadmium] which results in increased expression of HK1 mRNA (PMID 28111341)
- [Cadmium Chloride results in increased abundance of Cadmium] which results in increased expression of HK2 mRNA (PMID 32917723)
- [Cadmium Chloride results in increased abundance of Cadmium] which results in increased expression of HK2 protein (PMID 34481905)
- [Cadmium Chloride results in increased abundance of Cadmium] which results in increased expression of HK3 mRNA (PMID 37236586)
- [Cadmium Chloride results in increased abundance of Cadmium] which results in increased expression of HLCS mRNA (PMID 37236586)
- [Cadmium Chloride results in increased abundance of Cadmium] which results in increased expression of HLF mRNA (PMID 37236586)
- [Cadmium Chloride results in increased abundance of Cadmium] which results in decreased expression of HMBOX1 mRNA (PMID 37236586)
- [Cadmium Chloride results in increased abundance of Cadmium] which results in increased expression of HMBS mRNA (PMID 37236586)
- [Cadmium Chloride results in increased abundance of Cadmium] which results in increased expression of HMGA2 protein (PMID 34481905)
- Melatonin inhibits the reaction [Cadmium Chloride results in increased expression of HMGB1 mRNA] (PMID 35844137)
- [Cadmium Chloride results in increased abundance of Cadmium] which results in decreased expression of HMGB2 mRNA (PMID 37236586)
- [Cadmium Chloride results in increased abundance of Cadmium] which affects the expression of HMGB3 mRNA (PMID 28111341)
- Acetylcysteine inhibits the reaction [[Cadmium Chloride co-treated with Tetrachlorodibenzodioxin] results in increased expression of HMOX1 mRNA] (PMID 16274885)
- Acetylcysteine inhibits the reaction [Cadmium Chloride results in increased expression of HMOX1 mRNA] (PMID 16274885)
- Ascorbic Acid inhibits the reaction [Cadmium Chloride results in increased expression of HMOX1 mRNA] (PMID 16517059)
- Buthionine Sulfoximine promotes the reaction [[Cadmium Chloride co-treated with Tetrachlorodibenzodioxin] results in increased expression of HMOX1 mRNA] (PMID 16274885)
- Buthionine Sulfoximine promotes the reaction [Cadmium Chloride results in increased expression of HMOX1 mRNA] (PMID 16274885)
- [Cadmium Chloride co-treated with Potassium Dichromate] results in increased expression of HMOX1 mRNA (PMID 25409916)
- [Cadmium Chloride co-treated with Tetrachlorodibenzodioxin] results in increased expression of HMOX1 mRNA (PMID 16274885, 17606337)
- Cadmium Chloride promotes the reaction [NFE2L2 protein binds to HMOX1 promoter] (PMID 18512965)
- [Cadmium Chloride results in increased abundance of Cadmium] which results in decreased expression of HMOX1 mRNA (PMID 37236586)
- [Cadmium Chloride results in increased abundance of Cadmium] which results in increased expression of HMOX1 mRNA (PMID 31614173, 32645461, 33398418)
- [Cadmium Chloride results in increased abundance of Cadmium] which results in increased expression of HMOX1 protein (PMID 31166132, 35870590)
- Cadmium Chloride results in increased expression of and results in increased activity of HMOX1 protein (PMID 16183037)
- Cycloheximide inhibits the reaction [Cadmium Chloride results in increased expression of HMOX1 mRNA] (PMID 12441344)
- HMOX1 enhancer affects the reaction [Cadmium Chloride results in increased expression of HMOX1 mRNA] (PMID 7538129, 7538129)
- [HTT gene mutant form results in increased susceptibility to Cadmium Chloride] which results in increased expression of HMOX1 protein (PMID 30399392)
- MAPK14 mutant form inhibits the reaction [Cadmium Chloride results in increased expression of HMOX1 mRNA] (PMID 10874044)
- MT1 affects the reaction [Cadmium Chloride results in increased expression of HMOX1 mRNA] (PMID 11958953)
- [MT1 gene mutant form co-treated with MT2 gene mutant form] promotes the reaction [Cadmium Chloride results in increased expression of HMOX1 mRNA] (PMID 22914987)
- MT1 gene mutant form promotes the reaction [Cadmium Chloride results in increased expression of HMOX1 mRNA] (PMID 11051100)
- MT2 affects the reaction [Cadmium Chloride results in increased expression of HMOX1 mRNA] (PMID 11958953)
- MT2 gene mutant form promotes the reaction [Cadmium Chloride results in increased expression of HMOX1 mRNA] (PMID 11051100)
- MTF1 gene mutant form promotes the reaction [Cadmium Chloride results in increased expression of HMOX1 mRNA] (PMID 23085594)
- NFE2L2 gene mutant form inhibits the reaction [Cadmium Chloride results in increased expression of HMOX1 protein] (PMID 26827822)
- NFE2L2 mutant form inhibits the reaction [Cadmium Chloride results in increased expression of HMOX1 mRNA] (PMID 10874044)
- NFE2L2 protein affects the reaction [[Cadmium Chloride results in increased abundance of Cadmium] which results in increased expression of HMOX1 mRNA] (PMID 33398418)
- SB 203580 inhibits the reaction [Cadmium Chloride results in increased expression of HMOX1 mRNA] (PMID 10874044)
- [Cadmium Chloride results in increased abundance of Cadmium] which results in decreased expression of HNRNPA0 mRNA (PMID 37236586)
- [Cadmium Chloride results in increased abundance of Cadmium] which results in decreased expression of HNRNPA3 mRNA (PMID 28111341)
- [Cadmium Chloride results in increased abundance of Cadmium] which results in decreased expression of HNRNPAB mRNA (PMID 37236586)
- [Cadmium Chloride results in increased abundance of Cadmium] which affects the expression of HNRNPD mRNA (PMID 28111341)
- [Cadmium Chloride results in increased abundance of Cadmium] which results in decreased expression of HNRNPDL mRNA (PMID 37236586)
- [Cadmium Chloride results in increased abundance of Cadmium] which results in increased expression of HNRNPF mRNA (PMID 28111341)
- [Cadmium Chloride results in increased abundance of Cadmium] which results in decreased expression of HNRNPH3 mRNA (PMID 37325564)
- [Cadmium Chloride results in increased abundance of Cadmium] which results in decreased expression of HNRNPK mRNA (PMID 37236586)
- [Cadmium Chloride results in increased abundance of Cadmium] which results in decreased expression of HNRNPL mRNA (PMID 37236586)
- [Cadmium Chloride results in increased abundance of Cadmium] which results in decreased expression of HNRNPLL mRNA (PMID 37236586)
- [Cadmium Chloride results in increased abundance of Cadmium] which affects the expression of HOMER2 mRNA (PMID 37236586)
- [Cadmium Chloride results in increased abundance of Cadmium] which results in increased expression of HOMER2 mRNA (PMID 37236586)
- [Cadmium Chloride results in increased abundance of Cadmium] which results in increased expression of HOMEZ mRNA (PMID 28111341)
- [Cadmium Chloride results in increased abundance of Cadmium] which results in decreased expression of HOOK1 mRNA (PMID 37236586)
- [Cadmium Chloride results in increased abundance of Cadmium] which results in decreased expression of HOOK3 mRNA (PMID 37236586)
- [Cadmium Chloride results in increased abundance of Cadmium] which results in increased expression of HOXA10 mRNA (PMID 37325564)
- [Cadmium Chloride results in increased abundance of Cadmium] which results in increased expression of HOXA11 mRNA (PMID 37325564)
- [Cadmium Chloride results in increased abundance of Cadmium] which results in increased expression of HOXB4 mRNA (PMID 37236586)
- [Cadmium Chloride results in increased abundance of Cadmium] which results in increased expression of HPGD mRNA (PMID 37236586)
- [Cadmium Chloride results in increased abundance of Cadmium] which results in increased expression of HPGDS mRNA (PMID 37325564)
- [Methylnitronitrosoguanidine co-treated with Cadmium Chloride] results in increased expression of HPRT1 mRNA (PMID 19840844)
- [Cadmium Chloride results in increased abundance of Cadmium] which results in increased expression of HPS5 mRNA (PMID 37236586)
- [Cadmium Chloride results in increased abundance of Cadmium] which results in decreased expression of HRAS mRNA (PMID 37236586)
- [Cadmium Chloride results in increased abundance of Cadmium] which results in decreased expression of HRH1 mRNA (PMID 28111341)
- [Cadmium Chloride results in increased abundance of Cadmium] which results in decreased expression of HS1BP3 mRNA (PMID 37325564)
- [Cadmium Chloride results in increased abundance of Cadmium] which results in increased expression of HS1BP3 mRNA (PMID 37236586)
- [Cadmium Chloride results in increased abundance of Cadmium] which results in increased expression of HS3ST3A1 mRNA (PMID 37236586)
- [Tetradecanoylphorbol Acetate co-treated with [Cadmium Chloride results in increased abundance of Cadmium]] affects the expression of HS6ST2 mRNA (PMID 31904401)
- [Cadmium Chloride results in increased abundance of Cadmium] which results in increased expression of HSD11B2 mRNA (PMID 37325564)
- [Cadmium Chloride results in increased abundance of Cadmium] which results in decreased expression of HSD17B1 protein (PMID 32199951)
- [Cadmium Chloride results in increased abundance of Cadmium] which results in increased expression of HSD17B12 mRNA (PMID 37325564, 38382403)
- [Cadmium Chloride results in increased abundance of Cadmium] which results in increased expression of HSD17B4 mRNA (PMID 38382403)
- [Cadmium Chloride results in increased abundance of Cadmium] which results in increased expression of HSD17B6 mRNA (PMID 37236586)
- cyanidin-3-O-beta-glucopyranoside inhibits the reaction [Cadmium Chloride results in decreased expression of HSD3B protein] (PMID 31014900)
- [Cadmium Chloride results in increased abundance of Cadmium] which results in decreased expression of HSD3B1 mRNA (PMID 32199951)
- [Cadmium Chloride results in increased abundance of Cadmium] which results in increased expression of HSD3B2 mRNA (PMID 37236586)
- [Cadmium Chloride results in increased abundance of Cadmium] which results in increased expression of HSD3B3 mRNA (PMID 37236586)
- [Cadmium Chloride results in increased abundance of Cadmium] which results in decreased expression of HSDL2 mRNA (PMID 37236586)
- HSF1 protein inhibits the reaction [Cadmium Chloride results in decreased expression of HSP90AA1 mRNA] (PMID 30213552)
- HSF1 protein inhibits the reaction [Cadmium Chloride results in decreased expression of HSPB2 mRNA] (PMID 30213552)
